Regulon: ArgR regulon
Species: Bacteroides thetaiotaomicron VPI-5482
Database: RegPrecise 3
Biological process: Arginine biosynthesis
Effector: Arginine
Regulator family: ArgR
Regulator locus tag: BT3762
Regulog: ArgR - Bacteroidaceae
Regulator type: Transcription factor
Regulation mode: repressor
Size: 5 genes in 1 operons
Method: comparative genomics reconstruction; positions are relative to the first gene's start codon

Regulated operons:
- argR-argA2-argG-argC-argD. Site: TTAGAATAATTATACAAT at -16 (score 6). Genes: argR (BT3762): Arginine regulatory protein ArgR; argA2 (BT3761): Predicted N-succinyl-L-glutamate synthase (EC 2.3.1.-); argG (BT3760): Argininosuccinate synthase (EC 6.3.4.5); argC (BT3759): N-acetyl-gamma-glutamyl-phosphate reductase (EC 1.2.1.38); argD (BT3758): Acetylornithine aminotransferase (EC 2.6.1.11).
